Automatic matches of the figure's words to Homo sapiens gene names (unchecked): EZH2, EGR1, FOXO1, MTOR, TXNIP, NLRP3, GSDMD
Automatic matches of the figure's words to Mus musculus gene names (unchecked): Ezh2, Egr1, Foxo1, Mtor, ap, Apk, Txnip, Mir497, Nlrp3, Gsdmd

Caption: TXNIP/NLRP3 signaling pathway is involved in the regulation of pyroptosis. (1) TXNIP can inhibit the antioxidant activity of Trx. (2) The deficiency of TXNIP can inhibit the MAPK/NF-κB signaling pathway and mTOR/NF-κB signaling pathway. (3) IRE1α/miR-200a/TXNIP signaling pathway, ANRIL/miR-497/TXNIP signaling pathway, mROS/TXNIP signaling pathway and EZH2/EGR1/TXNIP/NLRP3 signaling pathway, they all can regulate the activation of TXNIP. (4) Nrf2 can inhibit the expression of TXNIP, and FOXO1 can promote the expression of TXNIP. (5) The interaction of TXNIP with NLRP3 can promote the activation of NLRP3 inflammasome and lead to increased expression of cleaved-caspase-1 and GSDMD-N.
Paper: NLRP3-mediated pyroptosis in diabetic nephropathy. Jiayi Wan, et al. Front Pharmacol. 2022;13:998574. PMC9593054, F3
Pathway figure: NLRP3-mediated pyroptosis in diabetic nephropathy
